Reaction: PMF (MNXM01) [side 1] + isomaltose (MNXM1107787) [side 1] = PMF (MNXM01) [side 2] + isomaltose (MNXM1107787) [side 2]
Mass and charge balanced. Transport between compartments.
Compounds:
- PMF (MNXM01; mnx:PMF), H, charge 1, SMILES [H+]
- isomaltose (MNXM1107787; chebi:28189), C12H22O11, charge 0, SMILES OC[C@H]1O[C@H](OC[C@H]2OC(O)[C@H](O)[C@@H](O)[C@@H]2O)[C@H](O)[C@@H](O)[C@@H]1O

The same reaction in each source database:
- ModelSEED: H+ [outside] + Brachiose [outside] = H+ [inside] + Brachiose [inside]

Names: TRANS-RXNAVI-26524.ce.brachyexp.CPD-1243_CPD-1243

Source identifiers: ModelSEED rxn29575
MetaNetX MNXR178862
